Sema4d: innate immunity interactions
Curated in InnateDB. Organism: Mus musculus.

Sema4d interacts with Tal1 (physical association; Sema4d dna). chromatin immunoprecipitation assay, hematopoietic progenitor cell, hematopoietic cell line, PMID 19346495